EC 2.4.2.36: NAD+-diphthamide ADP-ribosyltransferase (BRENDA)
Reaction: NAD+ + diphthamide-[translation elongation factor 2] = nicotinamide + N-(ADP-D-ribosyl)diphthamide-[translation elongation factor 2]
Class: Transferases > Glycosyltransferases > Pentosyltransferases
Synonyms: (adenosine diphosphoribose)transferase, nicotinamide adenine dinucleotide-elongation factor 2, ADP-ribosyltransferase, cholera toxin, cholix, cholix toxin, chxA, CTB, diphthamide-specific ADPRT, ExoA, ExoA(c), exotoxin A, mono(ADPribosyl)transferase, mono-ADP-ribosyltransferase, NAD(+)-diphthamide ADP-ribosyltransferase, NAD-diphthamide ADP-ribosyltransferase, NAD-diphthamide ADP-ribosyltransferase NAD-elongation factor 2 ADP-ribosyltransferase, NAD:elongation factor 2-adenosine diphosphate ribose-transferase

Lee, H.; Iglewski, W.J. Cellular ADP-ribosyltransferase with the same mechanism of action as diphtheria toxin and Pseudomonas toxin A (1984), Proc. Natl. Acad. Sci. USA, 81, 2703-2707.
Organisms: Bos taurus, Pseudomonas aeruginosa, Mesocricetus auratus
Protein: baby [Mesocricetus auratus]
Natural substrates and products: NAD+ + elongation factor 2 <=> nicotinamide + ADPribose-elongation factor 2 [Pseudomonas aeruginosa]; NAD+ + elongation factor 2 -> nicotinamide + ADPribose-elongation factor 2 (liver enzyme) [Bos taurus]; NAD+ + elongation factor 2 <=> nicotinamide + ADPribose-elongation factor 2 (i.e. elongation factor 2 of baby hamster kidney cells, forward ADP-ribosylation reaction is reversed by fragment A from Pseudomonas aeruginosa) [Mesocricetus auratus]
Inhibitors (-): Cytoplasmic extract of pyBHK-cells (not fragment A) [Mesocricetus auratus]; histamine (250 mM, almost complete inhibition) [Mesocricetus auratus]; cellular ADPribosyltransferase is not inhibited by anti-fragment A-antiserum [Mesocricetus auratus]; fragment A and toxin A are not inhibited by histamine [Pseudomonas aeruginosa]
Localisation: extracellular [Bos taurus, Mesocricetus auratus]; extracellular (fragment A of diphtheria toxin) [Pseudomonas aeruginosa]
Source tissue: kidney (polyoma virus transformed baby hamster kidney cells, i.e. pyBHK-cells) [Mesocricetus auratus]; liver [Bos taurus]
pH optimum: 6.6 (assay at, nicotinamide + ADPribose-elongation factor 2) [Mesocricetus auratus]; 8 (assay at, NAD+ + elongation factor 2) [Mesocricetus auratus]
Temperature optimum: 22 °C (assay at) [Mesocricetus auratus]

Sanai, Y.; Morihara, K.; Tsuzuki, H.; Homma, J.Y.; Kato, I. Proteolytic cleavage of exotoxin A from Pseudomonas aeruginosa: formation of an ADP-ribosyltransferase active fragment by the action of Pseudomonas elastase (1980), FEBS Lett., 120, 131-134.
Organisms: Pseudomonas aeruginosa
Natural substrates and products: NAD+ + elongation factor 2 -> nicotinamide + ADPribose-elongation factor 2
Inhibitors (-): Elastase (inactivation follows pseudo-first order kinetic)
Localisation: extracellular (exotoxin A)
Source tissue: culture supernatant
Subunits: monomer (1 * 72000, exotoxin A, SDS-PAGE)
Molecular weight: 72000 Da (1 * 72000, exotoxin A, SDS-PAGE)
Temperature optimum: 25 °C (assay at)
Purification: exotoxin A

Leppla, S.H.; Martin, O.C.; Muehl, L.A. The exotoxin P. aeruginosa: a proenzyme having an unusual mode of activation (1978), Biochem. Biophys. Res. Commun., 81, 532-538.
Organisms: Pseudomonas aeruginosa
Natural substrates and products: NAD+ + elongation factor 2 -> nicotinamide + ADPribose-elongation factor 2 (NAD-glycohydrolase activity without acceptor substrate)
Activators (+): 2-mercaptoethanol (activation, together with SDS or guanidine hydrochloride); cysteine (activation, together with SDS or guanidine hydrochloride); dithiothreitol (enhances activity together with urea); guanidine hydrochloride (enhances activity together with dithiothreitol, cysteine, 2-mercaptoethanol or sulfite); exotoxin is synthesized in a catalytically inactive, proenzyme form, unfolding of the toxin molecule may cause activation; SDS (enhances activity together with dithiothreitol, cysteine, 2-mercaptoethanol or sulfite); sulfite (activation, together with SDS or guanidine hydrochloride); Urea (enhances activity together with dithiothreitol)
Localisation: extracellular (exotoxin A)
Source tissue: culture supernatant

Armstrong, S.; Merrill, A.R. Toward the elucidation of the catalytic mechanism of the mono-ADP-ribosyltransferase activity of Pseudomonas aeruginosa exotoxin A (2004), Biochemistry, 43, 183-194.
Organisms: Pseudomonas aeruginosa
Substrates and products: NAD+ + elongation factor 2 -> nicotinamide + ADPribose-elongation factor 2 (reaction involves a random-order ternary complex)
Inhibitors (-): 1,8-naphthalimide (potent competitive)
KM: 0.02 mM for elongation factor 2; 0.275 mM for NAD+
kcat: 11 s-1 for NAD+; 12 s-1 for elongation factor 2
Names used: mono-ADP-ribosyltransferase

Zhang, Y.; Liu, S.; Lajoie, G.; Merrill, A.R. The role of the diphthamide-containing loop within eukaryotic elongation factor 2 in ADP-ribosylation by Pseudomonas aeruginosa exotoxin A (2008), Biochem. J., 413, 163-174.
Organisms: Pseudomonas aeruginosa
Natural substrates and products: eEF2 + NAD+ -> eEF2 N-(ADP-D-ribosyl)diphthamide + NADH + H+ (i.e. eukaryotic elongation factor 2, contains a post-translationally modified histidine residue, known as diphthamide, which is the specific ADP-ribosylation target of Pseudomonas aeruginosa exotoxin A); NAD+ + peptide diphthamide -> nicotinamide + peptide N-(ADP-D-ribosyl)diphthamide
Substrates and products: eEF2 + NAD+ -> eEF2 N-(ADP-D-ribosyl)diphthamide + NADH + H+ (i.e. eukaryotic elongation factor 2 with a diphthamide-containing loop comprising residues Leu693-Gly703, ADP-ribosylation at His699, site determination by mass spectrometry and mutational analysis, overview)
Cofactors: NAD+
Cloning: overexpression of the catalytic fragment of ExoA, ExoAc
Purification: recombinant catalytic fragment of ExoA, ExoAc
Names used: ExoA; exotoxin A

Jorgensen, R.; Wang, Y.; Visschedyk, D.; Merrill, A.R. The nature and character of the transition state for the ADP-ribosyltransferase reaction (2008), EMBO Rep., 9, 802-809.
Organisms: Pseudomonas aeruginosa
Protein: eta (P11439)
Natural substrates and products: NAD+-dependent ADP-ribosyltransfer (ADPRT) including NAD+-glycohydrolysis (GH) activity, deadly virulent due to covalent modification and thus inactivation of proteins that are essential for the host; NAD+ + essential ribosomal elongation factor 2 -> nicotinamide + H+ + ADP-ribosylated essential ribosomal elongation factor 2 (transfer of ADP-ribose moiety (oxocarbenium ion) of NAD+ onto N3 of diphthamide imidazole of essential ribosomal elongation factor 2 (eEF2))
Substrates and products: no ADP-ribosyl transfer by mutants R551H and R551C despite of occurring NAD+-binding and hydrolysis; NAD+ + essential ribosomal elongation factor 2 -> nicotinamide + H+ + ADP-ribosylated essential ribosomal elongation factor 2 (essential ribosomal elongation factor 2: eEF2, 2-step reaction by concerted GH and ADPRT activity, transition-state model)
KM: for NAD+ (double mutant E546A/R551A, relative KD = 1.11 +/-0.03); for NAD+ (double mutant E546D/R551K, relative KD = 2.71 +/-0.74); for NAD+ (double mutant E546R/R551E, relative KD = 1.29 +/-0.49); for NAD+ (mutant D461A, KD = 1.03 +/-0.02 relative to wild-type (c)); for NAD+ (mutant D463A, KD = 1.18 +/-0.04 relative to wild-type (c)); for NAD+ (mutant E546A, relative KD = 1.77 +/-0.34); for NAD+ (mutant E546D, relative KD = 3.83 +/-0.89); for NAD+ (mutant E546F, relative KD = 1.97 +/-0.11); for NAD+ (mutant E546H, relative KD = 1.03 +/-0.09); for NAD+ (mutant E546N, relative KD = 2.14 +/-0.26); for NAD+ (mutant E546Q, relative KD = 2.31 +/-0.71); for NAD+ (mutant E547A, relative KD = 1.97 +/-0.77); for NAD+ (mutant E548A, relative KD = 2.69 +/-0.11); for NAD+ (mutant E553A, relative KD = 2.57 +/-0.86); for NAD+ (mutant G453A, KD = 4.85 +/-1.07 relative to wild-type (c)); for NAD+ (mutant G454A, KD = 6.25 +/-0.22 relative to wild-type (c)); for NAD+ (mutant G549A, relative KD = 8.00 +/-0.94); for NAD+ (mutant G550A, relative KD = 6.60 +/-0.54); for NAD+ (mutant L462A, KD = 1.86 +/-0.10 relative to wild-type (c)); for NAD+ (mutant L552A, relative KD = 4.43 +/-0.57); for NAD+ (mutant Q460A, KD = 4.30 +/-0.43 relative to wild-type (c)); for NAD+ (mutant R456A, KD = 3.56 +/-0.53 relative to wild-type (c)); for NAD+ (mutant R458A, KD = 5.78 +/-0.18 relative to wild-type (c)); for NAD+ (mutant R458H, KD = 31.02 +/-7.18 relative to wild-type (d)); for NAD+ (mutant R458K, KD = 3.18 +/-0.23 relative to wild-type (c)); for NAD+ (mutant R458Q, KD = 0.45 +/-0.06 relative to wild-type (e)); for NAD+ (mutant R458W, KD = 11.26 +/-1.16 relative to wild-type (d)); for NAD+ (mutant R551A, relative KD = 2.69 +/-0.03); for NAD+ (mutant R551C, relative KD = 5.57 +/-0.91); for NAD+ (mutant R551E, relative KD = 5.03 +/-0.51); for NAD+ (mutant R551H, relative KD = 2.29 +/-0.46); for NAD+ (mutant R551K, relative KD = 1.29 +/-0.03); for NAD+ (mutant R551Q, relative KD = 2.63 +/-0.39); for NAD+ (mutant S459A, KD = 1.59 +/-0.16 relative to wild-type (c)); for NAD+ (mutant V455A, KD = 3.31 +/-0.24 relative to wild-type (c)); for NAD+ (wild-type, KD = 35 +/-3 microM, relative KD = 1.00 +/-0.09, estimated according to quenched intrinsic tryptophan fluorescence upon NAD+ binding to the active site); for NAD+ (wild-type, KD = 36 +/-8 microM (c), KD = 62 +/-2 microM (d), KD = 74 +/-16 microM, relative KD = 1.00 +/-0.03)
kcat: for NAD+ (0.0062-0.13/min, wild-type GH activity, in the absence of eEF2, pH 7.9, 25°C, 60 min); for NAD+ (0.125 +/-0.007/min (a), wild-type GH activity, in the absence of eEF2, pH 7.9, 25°C, 60 min); for NAD+ (0.130 +/-0.012/min (b), wild-type GH activity, in the absence of eEF2, pH 7.9, 25°C, 60 min); for NAD+ (1306 +/-121/min (a), wild-type ADPRT activity, 12 microM eEF2, pH 7.9, 25°C, 300 sec); for NAD+ (1495 +/-224/min (b), wild-type ADPRT activity, 12 microM eEF2, pH 7.9, 25°C, 300 sec); for NAD+ (628 +/-8/min (B), wild-type ADPRT activity, 12 microM eEF2, pH 7.9, 25°C, 300 sec); for NAD+ (746 +/-18/min (A), wild-type ADPRT activity, 12 microM eEF2, pH 7.9, 25°C, 300 sec); for NAD+ (847 +/-21/min (C), wild-type ADPRT activity, 12 microM eEF2, pH 7.9, 25°C, 300 sec); for NAD+ (900 +/-20/min (D), wild-type ADPRT activity, 12 microM eEF2, pH 7.9, 25°C, 300 sec); for NAD+ (double mutant E546A/R551A, kcat = 0.0001 +/-0.0001, relative to wild-type ADPRT activity (C)); for NAD+ (double mutant E546A/R551A, kcat = 0.84 +/-0.04, relative to wild-type GH activity); for NAD+ (double mutant E546D/R551K, kcat = 0.0009 +/-0.0013, relative to wild-type ADPRT activity (C)); for NAD+ (double mutant E546D/R551K, kcat = 0.42 +/-0.0002, relative to wild-type GH activity); for NAD+ (double mutant E546R/R551E, kcat = 0.00001 +/-0.000002, relative to wild-type ADPRT activity (C)); for NAD+ (double mutant E546R/R551E, kcat = 0.38 +/-0.01, relative to wild-type GH activity); for NAD+ (mutant D461A, kcat = 1.001 +/-0.091, relative to wild-type ADPRT activity (a)); for NAD+ (mutant D461A, kcat = 1.076 +/-0.041, relative to wild-type GH activity (a)); for NAD+ (mutant D463A, kcat = 1.148 +/-0.038, relative to wild-type GH activity (a)); for NAD+ (mutant D463A, kcat = 1.270 +/-0.204, relative to wild-type ADPRT activity (a)); for NAD+ (mutant E546A, kcat = 0.0012 +/-0.00002, relative to wild-type ADPRT activity (A)); for NAD+ (mutant E546A, kcat = 0.24 +/-0.008, relative to wild-type GH activity); for NAD+ (mutant E546D, kcat = 0.00025 +/-0.00005, relative to wild-type ADPRT activity (B)); for NAD+ (mutant E546D, kcat = 0.45 +/-0.002, relative to wild-type GH activity); for NAD+ (mutant E546F, kcat = 0.007 +/-0.0002, relative to wild-type ADPRT activity (D)); for NAD+ (mutant E546F, kcat = 0.69 +/-0.05, relative to wild-type GH activity); for NAD+ (mutant E546H, kcat = 0.0012 +/-0.0002, relative to wild-type ADPRT activity (B)); for NAD+ (mutant E546H, kcat = 0.59 +/-0.009, relative to wild-type GH activity); for NAD+ (mutant E546N, kcat = 0.0010 +/-0.00009, relative to wild-type ADPRT activity (B)); for NAD+ (mutant E546N, kcat = 0.67 +/-0.03, relative to wild-type GH activity); for NAD+ (mutant E546Q, kcat = 0.011 +/-0.002, relative to wild-type ADPRT activity (B)); for NAD+ (mutant E546Q, kcat = 0.80 +/-0.04, relative to wild-type GH activity); for NAD+ (mutant E547A, kcat = 0.795 +/-0.077, relative to wild-type ADPRT activity (A)); for NAD+ (mutant E547A, kcat = 0.83 +/-0.14, relative to wild-type GH activity); for NAD+ (mutant E548A, kcat = 0.76 +/-0.01, relative to wild-type GH activity); for NAD+ (mutant E548A, kcat = 1.669 +/-0.298, relative to wild-type ADPRT activity (A)); for NAD+ (mutant E553A, kcat = 0.0015 +/-0.00005, relative to wild-type ADPRT activity (A)); for NAD+ (mutant E553A, kcat = 0.07 +/-0.009, relative to wild-type GH activity); for NAD+ (mutant G453A, kcat = 0.290 +/-0.040, relative to wild-type ADPRT activity (a)); for NAD+ (mutant G453A, kcat = 0.331 +/-0.019, relative to wild-type GH activity (a)); for NAD+ (mutant G454A, kcat = 0.031 +/-0.003, relative to wild-type GH activity (a)); for NAD+ (mutant G454A, kcat = 0.046 +/-0.008, relative to wild-type ADPRT activity (a)); for NAD+ (mutant G549A, kcat = 0.30 +/-0.005, relative to wild-type GH activity); for NAD+ (mutant G549A, kcat = 0.770 +/-0.076, relative to wild-type ADPRT activity (A)); for NAD+ (mutant G550A, kcat = 0.41 +/-0.04, relative to wild-type GH activity)
kcat: for NAD+ (mutant G550A, kcat = 0.562 +/-0.166, relative to wild-type ADPRT activity (A)); for NAD+ (mutant L462A, kcat = 0.268 +/-0.041, relative to wild-type ADPRT activity (a)); for NAD+ (mutant L462A, kcat = 0.955 +/-0.015, relative to wild-type GH activity (a)); for NAD+ (mutant L552A, kcat = 0.58 +/-0.002, relative to wild-type GH activity); for NAD+ (mutant L552A, kcat = 2.365 +/-0.527, relative to wild-type ADPRT activity (A)); for NAD+ (mutant Q460A, kcat = 0.115 +/-0.010, relative to wild-type ADPRT activity (a)); for NAD+ (mutant Q460A, kcat = 0.622 +/-0.014, relative to wild-type GH activity (a)); for NAD+ (mutant R456A, kcat = 0.230 +/-0.010, relative to wild-type GH activity (a)); for NAD+ (mutant R456A, kcat = 0.239 +/-0.034, relative to wild-type ADPRT activity (a)); for NAD+ (mutant R458A, kcat = 0.132 +/-0.031, relative to wild-type ADPRT activity (a)); for NAD+ (mutant R458A, kcat = 0.249 +/-0.021, relative to wild-type GH activity (a)); for NAD+ (mutant R458H, kcat = 0.018 +/-0.003, relative to wild-type GH activity (b)); for NAD+ (mutant R458H, kcat = 0.019 +/-0.007, relative to wild-type ADPRT activity (b)); for NAD+ (mutant R458K, kcat = 0.428 +/-0.033, relative to wild-type GH activity (a)); for NAD+ (mutant R458K, kcat = 0.543 +/-0.155, relative to wild-type ADPRT activity (a)); for NAD+ (mutant R458Q, kcat = 0.650 +/-0.130, relative to wild-type ADPRT activity (b)); for NAD+ (mutant R458Q, kcat = 0.991 +/-0.017, relative to wild-type GH activity (b)); for NAD+ (mutant R458W, kcat = 0.379 +/-0.043, relative to wild-type ADPRT activity (b)); for NAD+ (mutant R458W, kcat = 0.438 +/-0.040, relative to wild-type GH activity (b)); for NAD+ (mutant R551A, kcat = 0.32 +/-0.005, relative to wild-type GH activity); for NAD+ (mutant R551A, kcat = 0.380 +/-0.024, relative to wild-type ADPRT activity (A)); for NAD+ (mutant R551C, kcat = ~0, relative to wild-type ADPRT activity (B)); for NAD+ (mutant R551C, kcat = 0.10 +/-0.006, relative to wild-type GH activity); for NAD+ (mutant R551E, kcat = 0.011 +/-0.005, relative to wild-type ADPRT activity (B)); for NAD+ (mutant R551E, kcat = 0.09 +/-0.001, relative to wild-type GH activity); for NAD+ (mutant R551H, kcat = ~0, relative to wild-type ADPRT activity (B)); for NAD+ (mutant R551H, kcat = 0.41 +/-0.002, relative to wild-type GH activity); for NAD+ (mutant R551K, kcat = 0.317 +/-0.024, relative to wild-type ADPRT activity (B)); for NAD+ (mutant R551K, kcat = 0.69 +/-0.03, relative to wild-type GH activity); for NAD+ (mutant R551Q, kcat = 0.185 +/-0.014, relative to wild-type ADPRT activity (B)); for NAD+ (mutant R551Q, kcat = 0.38 +/-0.01, relative to wild-type GH activity); for NAD+ (mutant S459A, kcat = 1.119 +/-0.054, relative to wild-type GH activity (a)); for NAD+ (mutant S459A, kcat = 1.256 +/-0.144, relative to wild-type ADPRT activity (a)); for NAD+ (mutant V455A, kcat = 0.241 +/-0.032, relative to wild-type ADPRT activity (a)); for NAD+ (mutant V455A, kcat = 0.254 +/-0.001, relative to wild-type GH activity (a)); for NAD+ (relative kcat = 1.00 +/-0.02, wild-type GH activity); for NAD+ (relative kcat = 1.00 +/-0.05, wild-type GH activity (a) and (b)); for NAD+ (relative kcat = 1.00 +/-0.09, wild-type ADPRT activity (A)-(D), and (a) and (b))
Variants: D461A (part of active-site loop 1 (453-463)); D463A (part of active-site loop 1 (453-463)); E546A (reduced ADPRT activity compared to wild-type possibly due to leakage of aqueous solvent into binding pocket which prevents ADP-ribose transfer, no impaired NAD+ binding and glycohydrolase activity, Glu546 crucial for ADPRT activity of ExoA but not strictly conserved among toxin family members, part of active-site loop 3 (546-551), upon NAD+-binding Glu546 and Tyr481 (both connected by hydrogen bonds resulting in water molecule exclusion) in hydrogen bonding distance to nucleophilic N3 of diphthamide imidazole possibly increasing its nucleophilic character); E546A/R551A (double alanine mutant, almost complete loss of ADPRT activity not restored by mutations E546D/R551K or E546R/R551E); E546D (lesser ADPRT activity than E546A); E546F (part of active-site loop 3 (546-551)); E546H (see E546A); E546N (partial rescue of ADPRT activity compared to E546A); E546Q (part of active-site loop 3 (546-551)); E547A (part of active-site loop 3 (546-551)); E548A (part of active-site loop 3 (546-551)); E553A (impaired NAD+ binding and glycohydrolase activity, Glu553 is a crucial catalytic residue and conserved among toxin family members); G453A (part of active-site loop 1 (453-463)); G454A (part of active-site loop 1 (453-463)); G454A (reduced ADPRT activity compared to wild-type, Gly454 is part of active-site loop 1 (453-463)); G549A (part of active-site loop 3 (546-551)); G550A (part of active-site loop 3 (546-551)); L462A (part of active-site loop 1 (453-463)); L552A (QuickChange mutagenesis); Q460A (reduced ADPRT activity compared to wild-type, Gln460 is part of active-site loop 1 (453-463), active-site loop1 flips towards diphthamide of eEF2 by a hinged action of Ala457 and Ala464 upon NAD+ binding which places Gln460 close to adenine phosphate of NAD+, interaction of Gln460 with A-phosphate of NAD+ possibly prevents hydrolysis of NAD+ to AMP or ADP); R456A (part of active-site loop 1 (453-463)); R458A (56-fold reduction in ADPRT activity, 53-fold reduction in GH activity, and 31-fold increased KD for NAD+ compared to wild-type, ADPRT activity sensitivity towards substitution in order Gln>Lys>Trp>Ala>His, Arg458 is part of active-site loop 1 (453-463) and implicated in NAD+ substrate docking and orientation, active-site loop1 flips towards diphthamide of eEF2 by a hinged action of Ala457 and Ala464 upon NAD+ binding which enables van der Waals interactions between Arg458 and the adenine base of NAD+); R458H (part of active-site loop 1 (453-463)); R458K (part of active-site loop 1 (453-463)); R458Q (part of active-site loop 1 (453-463)); R458W (part of active-site loop 1 (453-463)); R551A (ADPRT activity sensitive to replacements in order Ala>Lys>Gln>Glu>His>Cys, Arg551 is part of active-site loop 3 (546-551)); R551C (part of active-site loop 3 (546-551)); R551E (part of active-site loop 3 (546-551)); R551H (part of active-site loop 3 (546-551)); R551K (part of active-site loop 3 (546-551)); R551Q (part of active-site loop 3 (546-551)); S459A (part of active-site loop 1 (453-463)); V455A (part of active-site loop 1 (453-463))
Crystal structure: in complex with NAD+ and eEF2, PDB: 3B8H (mutant E546A), 3B82 (mutant E546H), 3B78 (mutant R551H), 2ZIT (wild-type), specific interactions of active-site loop1 with NAD+ and diphthamide results in solvent cover for dinucleotide-binding pocket and coordinates and stabilizes NAD+ in the active-site cleft during ADPRT reaction (transition-state model), crystals are of space group P(1)2(1), C2 symmetry, unit cell parameters: a: 326.9-329.4, b: 68.1-69.2, c: 190.0-191.6, beta: 102.9-103.3°, precipitant: PEG-8K or PEG-10K, 6-8%, 1.25 mM NAD+ (in cryo-protection buffer, pH 6.0) soaked into crystals
Application: drug development (more potent therapeutics for treatment of bacterial diseases and infections through understanding of ADPRT reaction meachanism)
Names used: ExoA; ExoA(c); exotoxin A

Zhang, G. Design, synthesis, and evaluation of bisubstrate analog inhibitors of cholera toxin (2008), Bioorg. Med. Chem. Lett., 18, 3724-3727.
Organisms: Vibrio cholerae serotype O1
Natural substrates and products: NAD+ + G-protein -> ? (NAD-dependent ADP-ribosylation of Arg201 of G-protein alpha-subunit, this locks the G-protein in its active state producing cAMP)
Substrates and products: diethylamino(benzylidine-amino)guanidine + NAD+ -> ? (DEABAG)
Inhibitors (-): 3-((3,3-diethylguanidino)methyl)benzamide (1 mM, 37°C, pH 7, 24% inhibition); 3-((3,3-diisopropylguanidino)methyl)benzamide (1 mM, 37°C, pH 7, 94% inhibition); 3-((3-(1-benzylpiperidin-4-yl)guanidino)methyl)benzamide (1 mM, 37°C, pH 7, 96% inhibition); 3-((3-(1-benzylpyrrolidin-3-yl)guanidino)methyl)benzamide (1 mM, 37°C, pH 7, 68% inhibition); 3-((3-(2-(ethyl(m-tolyl)amino)ethyl)guanidino)methyl)benzamide (1 mM, 37°C, pH 7, 76% inhibition); 3-((3-(2-morpholinoethyl)guanidino)methyl)benzamide (1 mM, 37°C, pH 7, 57% inhibition); 3-((3-(4-bromobenzyl)guanidino)methyl)benzamide (1 mM, 37°C, pH 7, 98% inhibition); 3-((3-(4-methoxybenzyl)guanidino)methyl)benzamide (1 mM, 37°C, pH 7, 97% inhibition, not sufficient material for IC50 and Ki estimation); 3-((3-benzylguanidino)methyl)benzamide (1 mM, 37°C, pH 7, 93% inhibition); 3-((3-phenethylguanidino)methyl)benzamide (1 mM, 37°C, pH 7, 93% inhibition); 3-((3-phenylguanidino)methyl)benzamide (1 mM, 37°C, pH 7, 57% inhibition); 3-((3-tert-butylguanidino)methyl)benzamide (1 mM, 37°C, pH 7, 39% inhibition); 3-(3,3-diisopropylguanidino)benzamide (1 mM, 37°C, pH 7, 15% inhibition); 3-(3-(1-benzylpiperidin-4-yl)guanidino)benzamide (1 mM, 37°C, pH 7, 58% inhibition); 3-(3-(4-bromobenzyl)guanidino)benzamide (1 mM, 37°C, pH 7, 22% inhibition); 3-(3-benzylguanidino)benzamide (1 mM, 37°C, pH 7, 10% inhibition); 3-(3-phenylguanidino)benzamide (1 mM, 37°C, pH 7, 12% inhibition); 3-(3-tert-butylguanidino)benzamide (1 mM, 37°C, pH 7, 77% inhibition); ethyl 4-(3-(3-carbamoylbenzyl)guanidino)piperidine-1-carboxylate (1 mM, 37°C, pH 7, 34% inhibition)
Ki: 0.008 mM for 3-((3-(4-bromobenzyl)guanidino)methyl)benzamide (37°C, pH 7, 1400fold more potent than NAD+ and 400fold more potent than diethylamino(benzylidine-amino)guanidine); 0.013 mM for 3-((3-(1-benzylpiperidin-4-yl)guanidino)methyl)benzamide (37°C, pH 7); 0.03 mM for 3-((3,3-diisopropylguanidino)methyl)benzamide (37°C, pH 7); 0.05 mM for 3-((3-benzylguanidino)methyl)benzamide (37°C, pH 7); 0.071 mM for 3-((3-phenethylguanidino)methyl)benzamide (37°C, pH 7); 0.09 mM for 3-(3,3-diisopropylguanidino)benzamide (37°C, pH 7); 0.5 mM for 3-((3-tert-butylguanidino)methyl)benzamide (37°C, pH 7); 0.5 mM for 3-(3-phenylguanidino)benzamide (37°C, pH 7)
IC50: 0.031 mM for 3-((3-(4-bromobenzyl)guanidino)methyl)benzamide (37°C, pH 7); 0.049 mM for 3-((3-(1-benzylpiperidin-4-yl)guanidino)methyl)benzamide (37°C, pH 7); 0.115 mM for 3-((3,3-diisopropylguanidino)methyl)benzamide (37°C, pH 7); 0.192 mM for 3-((3-benzylguanidino)methyl)benzamide (37°C, pH 7); 0.272 mM for 3-((3-phenethylguanidino)methyl)benzamide (37°C, pH 7); 0.35 mM for 3-(3,3-diisopropylguanidino)benzamide (37°C, pH 7); 2 mM for 3-((3-tert-butylguanidino)methyl)benzamide (37°C, pH 7); 2 mM for 3-(3-phenylguanidino)benzamide (37°C, pH 7)
KM: 4 mM for diethylamino(benzylidine-amino)guanidine; 14 mM for NAD+
Post-translational modification: glycoprotein
Subunits: catalytically active A subunit and five identical B subunits for receptor binding
Names used: cholera toxin

Feng, B.S.; Zheng, P.Y.; Chen, X.; Liao, X.Q.; Yang, P.C. Investigation of the role of cholera toxin in assisting the initiation of the antigen-specific Th2 response (2008), Immunol. Invest., 37, 782-797.
Organisms: Vibrio cholerae serotype O1
Substrates and products: cholera toxin activates mouse bone marrow mast cells to release interleukin-4 via activation of nucleotide oligomerisation domain 1 and toll-like receptor-4, and initiation of antigen-specific T-helper 2 response
Names used: cholera toxin

Jang, H.; Kim, H.S.; Kim, J.A.; Seo, J.H.; Carbis, R. Improved purification process for cholera toxin and its application to the quantification of residual toxin in cholera vaccines (2009), J. Microbiol. Biotechnol., 19, 108-112.
Organisms: Vibrio cholerae serotype O1, Vibrio cholerae serotype O1 569B
Protein: hyper-producer of cholera toxin [Vibrio cholerae serotype O1, Vibrio cholerae serotype O1 569B]
Purification: 0.2 microm crossflow microfiltration, concentrated and diafiltered against 10 mM phosphate buffer, pH 7.6, with 30 kDa crossflow ultrafiltration, toxin bound on a S 5/50 GL cation exchange column and eluted with a salt gradient of 10 mM potassium phosphate buffer, pH 7.0 with 1 M NaCl [Vibrio cholerae serotype O1]
Application: diagnostics (toxin purification and recognition to enable cost effective toxin free cholera vaccine production, detection minimum 1 ng/ml) [Vibrio cholerae serotype O1]
Names used: cholera toxin [Vibrio cholerae serotype O1]

Gong, Z.; Long, X.; Pan, L.; Le, Y.; Liu, Q.; Wang, S.; Guo, J.; Xiao, B.; Zhou, M.; Mei, D. Cloning, expression, purification and characterization of the cholera toxin B subunit and triple glutamic acid decarboxylase epitopes fusion protein in Escherichia coli (2009), Protein Expr. Purif., 191, 191-197.
Organisms: Vibrio cholerae serotype O1
Variants: recombinant gene of cholera toxin B subunit with triple glutamic acid decarboxylase 65 peptides 531-545 (3p531) with 6-bp oligonucleotide sequences as flexible hinges
Molecular weight: 21000 Da (SDS-PAGE of purified recombinant fusion enzyme cholera toxin B subunit with glutamic acid carboxylase 65 peptides 531-545 with histidine 6 tag)
Cloning: expressed in Escherichia coli BL21 (DE3) with expression vector pET28a
Purification: adsorption on Ni-NTA resin column, washing and elution with buffer containing 500 mM imidazole, dialyzing in 2 steps
Application: medicine (therapy for autoimmune diabetes with glutamic acid decarboxylase 65 as autoantigen combined with cholera toxin B subunit as adjuvans lowering the number of antigens needed for autoimmune suppression, oral application for 5 weeks reduces insulitis of pancreas in mouse model)
Names used: CTB (cholera toxin B subunit)

Fieldhouse, R.J.; Jurgensen, R.; Lugo, M.R.; Merrill, A.R. The 1.8 A cholix toxin crystal structure in complex with NAD+ and evidence for a new kinetic model (2012), J. Biol. Chem., 287, 21176-21188.
Organisms: Vibrio cholerae serotype O1
Substrates and products: NAD+ + elongation factor 2 -> nicotinamide + ADPribose-elongation factor 2
Inhibitors (-): 4-amino-1,8-naphthalimide
IC50: 0.042 mM for 4-amino-1,8-naphthalimide (pH 7.9, 25°C)
Variants: DELTA424-634 (catalytic domain of cholix has much greater affinity for NAD+ than the full-length enzyme. 15fold higher ADP-ribosyltransferase activity than full-length enzyme); E574A (mutation of catalytic fragment DELTA424-634: mutant does not have a large impact on NAD+-binding. Catalytic activity is 3fold reduced compared to catalytic fragment DELTA424-634); E574A/E581A (mutation of catalytic fragment DELTA424-634: mutant has low affinity for NAD+. Mutant shows no catalytic activity); E579R (mutation of catalytic fragment DELTA424-634: NAD+ binding not changed significantly. Catalytic activity is 1.6fold reduced compared to catalytic fragment DELTA424-634); E581A (mutation of catalytic fragment DELTA424-634: mutant has low affinity for NAD+. Mutant shows no catalytic activity); Y493A (mutation of catalytic fragment DELTA424-634: mutation of catalytic fragment DELTA424-634: mutant has little effect on NAD+-binding. Mutant shows a marked reduction in activity compared to catalytic fragment DELTA424-634); Y504A (mutation of catalytic fragment DELTA424-634: mutant has little effect on NAD+-binding. Mutant shows a marked reduction in activity compared to catalytic fragment DELTA424-634); Y504F (mutation of catalytic fragment DELTA424-634: mutant has little effect on NAD+-binding. Mutant has lower affinity for NAD+ than Y504A mutant. Mutant shows a mild reduction in activity compared to catalytic fragment DELTA424-634)
pH optimum: 7.9 (assay at)
Temperature optimum: 25 °C (assay at)
Crystal structure: a 1.8 A crystal structure of cholix in complex with its natural substrate, nicotinamide adenine dinucleotide
Names used: cholix

Lugo, M.R.; Merrill, A.R. The father, son and cholix toxin: The third member of the dt group mono-ADP-ribosyltransferase toxin family (2015), Toxins, 7, 2757-2772.
Organisms: Pseudomonas aeruginosa, Vibrio cholerae
Protein: eta (P11439) [Pseudomonas aeruginosa]; chxA (Q5EK40) [Vibrio cholerae]
Natural substrates and products: NAD+ + diphthamide-[translation elongation factor 2] -> nicotinamide + N-(ADP-D-ribosyl)diphthamide-[translation elongation factor 2] [Pseudomonas aeruginosa, Vibrio cholerae]
Inhibitors (-): 1H-benzo[de]isoquinoline-1,3(2H)-dione [Pseudomonas aeruginosa]; 2-[(5,6-dimethyl-4-oxo-3,4,4a,7a-tetrahydrothieno[2,3-d]pyrimidin-2-yl)sulfanyl]-N-(2-hydroxyethyl)acetamide [Pseudomonas aeruginosa]; 8-fluoro-2-[3-(piperidin-1-yl)propanoyl]-1,3,4,5-tetrahydrobenzo[c][1,6]naphthyridin-6(2H)-one [Pseudomonas aeruginosa]; PJ34 [Pseudomonas aeruginosa, Vibrio cholerae]
Names used: cholix toxin [Vibrio cholerae]; chxA [Vibrio cholerae]; diphthamide-specific ADPRT [Pseudomonas aeruginosa, Vibrio cholerae]; ExoA [Pseudomonas aeruginosa]; exotoxin A [Pseudomonas aeruginosa]

Avila, E.E.; Rodriguez, O.I.; Marquez, J.A.; Berghuis, A.M. An Entamoeba histolytica ADP-ribosyl transferase from the diphtheria toxin family modifies the bacterial elongation factor Tu (2016), Mol. Biochem. Parasitol., 207, 68-74 .
Organisms: Entamoeba histolytica
Protein: EHI_155600 (C4LWB1)
Natural substrates and products: NAD+ + diphthamide-[Escherichia coli elongation factor Tu] -> nicotinamide + N-(ADP-D-ribosyl)diphthamide-[Escherichia coli elongation factor Tu]
Function: physiological function (the enzyme is an important virulence factor from Aeromonas pathogenic species)
Variants: E571A (catalytically inactive)
Subunits: x * 49000, SDS-PAGE; x * 43654, calculated from amino acid sequence
Crystal structure: hanging drop vapor diffusion method, using 12% (w/v) polyethylene glycol 6000, 0.1 M MES pH 5.5, 0.1 M ammonium acetate
Cloning: expressed in Escherichia coli C43 (DE3) cells
Purification: Ni-NTA agarose column chromatography
Names used: EHI 155600 (locus name); EhToxin-l; EhToxin-like

Masuyer, G. Crystal structure of exotoxin A from Aeromonas pathogenic species (2020), Toxins, 12, 397 .
Organisms: Aeromonas hydrophila
Natural substrates and products: NAD+ + diphthamide-[translation elongation factor 2] -> nicotinamide + N-(ADP-D-ribosyl)diphthamide-[translation elongation factor 2]
Function: physiological function (the enzyme is an important virulence factor from Aeromonas pathogenic species)
Variants: E571A (catalytically inactive)
Subunits: x * 67000, SDS-PAGE
Crystal structure: hanging drop vapor diffusion method, using 12% (w/v) polyethylene glycol 6000, 0.1 M MES pH 5.5, 0.1 M ammonium acetate
Cloning: expressed in Escherichia coli K-12 cells
Purification: HisTrap column chromatography and Superdex S200 gel filtration
Names used: diphthamide-specific mono-ADP-ribosylating toxin; exotoxin A